Equation: a monoacylglycerol + H2O = glycerol + a fatty acid + H(+)
Left side:
- a monoacylglycerol [monoacylglycerol]: CHEBI:17408; formula C4H7O4R, charge 0; SMILES *OCC(CO*)O*
- H2O [water]: CHEBI:15377; formula H2O, charge 0; SMILES O
Right side:
- glycerol: CHEBI:17754; formula C3H8O3, charge 0; SMILES OCC(O)CO
- a fatty acid [fatty acid anion]: CHEBI:28868; formula CO2R, charge -1; SMILES *C(=O)[O-]
- H(+) [hydron]: CHEBI:15378; formula H, charge 1; SMILES [H+]
Reaction SMILES (left to right): *OCC(CO*)O*.[H]O[H]>>OCC(O)CO.*C(=O)[O-].[H+]
Status: approved, chemically balanced.
General form of 2 reaction(s):
- a 1-acylglycerol + H2O = glycerol + a fatty acid + H(+) (RHEA:34019)
- a 2-acylglycerol + H2O = glycerol + a fatty acid + H(+) (RHEA:44688)

Enzymes curated in Swiss-Prot (40 proteins, 14 organisms):
- Malassezia furfur (Pityriasis versicolor infection agent) (Pityrosporum furfur): LIP5 (D9N4H3; curator inference; PMID:31860440); LIP6 (D9N4H4; curator inference; PMID:31860440); LIP2 (E1CJK0; curator inference; PMID:31860440); LIP3 (E1CJK1; curator inference; PMID:31860440); LIP4 (E1CJK2; curator inference; PMID:31860440); LIP1 (Q2VG90; experimental; PMID:16436442)
- Malassezia globosa (strain ATCC MYA-4612 / CBS 7966) (Dandruff-associated fungus): LIP1 (A8PUY1; experimental; PMID:17460728, PMID:24556587, PMID:25837472, PMID:25955297, PMID:26199121, PMID:26239010, PMID:26365206, PMID:27130210, PMID:27571030); MDL3 (A8PUY3; experimental; PMID:27130210); MDL2 (A8PUY5; experimental; PMID:28433636); MDL4 (A8PUY7; experimental; PMID:27130210); LIP4 (A8PX35; experimental; PMID:27130210); MDL5 (A8PX55; experimental; PMID:27130210); LIP6 (A8Q9M3; experimental; PMID:27130210); MDL6 (A8QB34; experimental; PMID:27130210); LIP7 (A8QCV4; experimental; PMID:27130210); LIP5 (A8QCV7; experimental; PMID:27130210); LIP2 (A8QCW4; experimental; PMID:22016565, PMID:27130210); LIP3 (A8QDF0; experimental; PMID:27130210)
- Malassezia restricta (Seborrheic dermatitis infection agent): LIP5 (A0A8R9YVA6; by similarity); LIP3 (A0A8R9YZM7; experimental; PMID:26298017); LIP2 (A0A8R9Z3C6; experimental; PMID:26298017); LIP4 (A0A8R9Z5V5; curator inference; PMID:26298017); LIP1 (P9WEM7; experimental; PMID:26298017)
- Malassezia restricta (strain ATCC 96810 / NBRC 103918 / CBS 7877) (Seborrheic dermatitis infection agent): LIP3 (A0A0K0VEZ4; experimental; PMID:26298017); LIP2 (A0A0K0VF36; experimental; PMID:26298017); LIP5 (A0A3G2S5J6; by similarity); LIP4 (A0A3G2S8R6; curator inference; PMID:26298017); LIP1 (P9WEM6; experimental; PMID:26298017)
- Mus musculus (Mouse): Lipe (P54310; experimental; PMID:21454566)
- Penicillium camemberti: mdlA (P61870; experimental)
- Penicillium cyclopium: mdlA (P61869; experimental)
- Rattus norvegicus (Rat): Lipe (P15304; experimental; PMID:6643478, PMID:6374655)
- Bos taurus (Bovine): LIPE (P16386; by similarity)
- Fusarium solani (Filamentous fungus): NHL1 (Q9HE20; curator inference; PMID:11361331)
- Gibberella zeae (strain ATCC MYA-4620 / CBS 123657 / FGSC 9075 / NRRL 31084 / PH-1) (Wheat head blight fungus) (Fusarium graminearum): FGL2 (I1RCD3; curator inference; PMID:25919623); FGL3 (I1RLL3; curator inference; PMID:25919623); FGL1 (I1RPD9; curator inference; PMID:25919623)
- Homo sapiens (Human): LIPE (Q05469; by similarity)
- Ictidomys tridecemlineatus (Thirteen-lined ground squirrel) (Spermophilus tridecemlineatus): LIPE (Q9R101; by similarity)
- Sus scrofa (Pig): LIPE (Q68J42; by similarity)

Literature: PMID:20554061

Enzyme classification: EC 3.1.1.79, hormone-sensitive lipase
Gene Ontology function: GO:0047372 monoacylglycerol lipase activity
Cross-references: MetaCyc RXN-19280; KEGG R07293
Rhea entry RHEA:15245.
